# Quinone oxidoreductase 1 (qorA, b4051, UniProt P28304); also called NADPH:quinone reductase 1, Zeta-crystallin homolog protein

Organism: Escherichia coli K-12 MG1655
EC: 1.6.5.5
General function: Involved in zinc ion binding
Specific function: NADPH + 2 quinone = NADP(+) + 2 semiquinone

## Reactions
NADPH + 2 Quinone => NADP + 2 semiquinone (PMID 22102590)

## Metabolites
NADP; NADPH; Quinone

## Gene Ontology
Function: binding; catalytic activity; cation binding; ion binding; metal ion binding; oxidoreductase activity; transition metal ion binding; zinc ion binding
Process: metabolic process; oxidation reduction

## References
PMID 8265357, PMID 9278503, PMID 16738553, PMID 7602590